Ortholog: interferon-induced protein with tetratricopeptide repeats 5
KEGG ortholog K24850
Symbol: IFIT5

## Functional classification
- KEGG Orthology (KO) > Brite Hierarchies > Protein families: genetic information processing > Transfer RNA biogenesis
- Transfer RNA biogenesis > Eukaryotic type > tRNA degradation factors > Other tRNA degradation factors

## Genes in model organisms
- Homo sapiens (human): IFIT5
- Danio rerio (zebrafish): ifit11, ifit10

## References
- Niikura T et al. A novel interferon-inducible gene expressed during myeloid differentiation. Blood Cells Mol Dis 23:337-49 (1997) PMID:9398535
